Relations of Homo sapiens WDR74 in Comparative Toxicogenomics Database, through Pathway Commons
Pathway Commons computed the links between genes from records about chemicals. Many just mean that two genes share a chemical or a treatment in the cited papers.

WDR74 has its expression controlled by INS [PMID 28628672].
WDR74 is affected by 17beta-estradiol [PMID 31614463]; 2,3,7,8-tetrachlorodibenzodioxine [PMID 21354282, 29704546]; 3-isobutyl-1-methyl-7H-xanthine [PMID 28628672]; 4,4'-sulfonyldiphenol [PMID 28628672]; CH-223191 [PMID 29704546]; FR900359 [PMID 37730182]; N(alpha)-methyl-L-tryptophan [PMID 31054353]; Polystyrenes [PMID 25102311]; T-2 toxin [PMID 31863870]; all-trans-retinoic acid [PMID 16604517, 23724009, 33167477]; alpha phellandrene [PMID 25075043]; aristolochic acid A [PMID 33212167]; biochanin A [PMID 12111696]; bisphenol A [PMID 28628672, 30903817]; bortezomib [PMID 20977926]; copper(II) chloride [PMID 17211630]; copper(II) sulfate [PMID 19549813]; cyclosporin A [PMID 25562108]; cylindrospermopsin [PMID 24921660]; deoxynivalenol [PMID 31863870, 35307453]; dexamethasone [PMID 28628672]; disodium selenite [PMID 18175754]; indometacin [PMID 28628672]; ivermectin [PMID 32959892]; ozone [PMID 35430440].
WDR74 is affected by paracetamol [PMID 21420995, 22230336]; perfluorononanoic acid [PMID 32588087]; silicon dioxide [PMID 25895662]; trichostatin A [PMID 24935251, 28542535]; valproic acid [PMID 19101580, 25979313].